Organism: Homo sapiens
Category: Metabolite Pathway / Metabolic

Proteins:
Solute carrier organic anion transporter family member 1B1 (SLCO1B1, Q9Y6L6)

Compounds and other labels in the diagram:
Gadoversetamide; Liver

Summary:
Gadoversetamide is a drug that is not metabolized by the human body as determined by current research and biotransformer analysis. Gadoversetamide passes through the liver and is then excreted from the body mainly through the kidney.

References:
PMID 29126136, PMID 10358072, PMID 10601278, PMID 10644574

Pathway: Dihydrostreptomycin Drug Metabolism Pathway (SMP0145451)